Disease: Glaucoma
KEGG disease H02877
Category: Nervous system disease

Glaucoma is a heterogeneous group of optic neuropathies characterized by a specific pattern of optic nerve degeneration and visual field loss that is usually accompanied by increased intraocular pressure (IOP). It is the major cause of irreversible blindness worldwide. Primary glaucoma is classified into three major forms, primary congenital glaucoma, primary open-angle glaucoma, and primary angle-closure glaucoma (PACG). PACG, also known as primary closed-angle glaucoma (GLCC), is characterized by iridocorneal angle closure. It has been reported that mutations in COL18A1 that encodes collagen type XVIII cause this disease. Normal tension glaucoma (NTG) is an important subtype of glaucoma in which IOP is within the statistically normal population range, and accounts for approximately a third of all primary open angle glaucoma cases. Although the molecular mechanisms underlying NTG are unknown, there is evidence for the role of genetic factors in NTG. Exfoliation syndrome (XFS) is an age-related systemic disease that affects the extracellular matrix. It increases the risk of glaucoma.

Genes:
(GLCC/PACG) COL18A1 (collagen type XVIII alpha 1 chain)
(NTG) OPA1 (OPA1 mitochondrial dynamin like GTPase)
(NTG) OPTN (optineurin)
(XFS) LOXL1 (lysyl oxidase like 1)

Subgroups:
Primary open angle glaucoma
Primary congenital glaucoma
Primary closed-angle glaucoma (GLCC/PACG)
Normal tension glaucoma (NTG)
Exfoliation syndrome (XFS)

Classification:
Human diseases in ICD-11 classification > 09 Diseases of the visual system > Glaucoma or glaucoma suspect > 9C61  Glaucoma

Cross-references:
ICD-11: 9C61
MeSH: D005901 D017889
OMIM: 618880 606657 177650

References:
Suri F et al. COL18A1 is a candidate eye iridocorneal angle-closure gene in humans. Hum Mol Genet 27:3772-3786 (2018) PMID:30007336 [GLCC/PACG]
Aung T et al. The phenotype of normal tension glaucoma patients with and without OPA1 polymorphisms. Br J Ophthalmol 87:149-52 (2003) PMID:12543739 [NTG]
Aung T et al. Investigating the association between OPA1 polymorphisms and glaucoma: comparison between normal tension and high tension primary open angle glaucoma. Hum Genet 110:513-4 (2002) PMID:12073024 [NTG]
Rezaie T et al. Adult-onset primary open-angle glaucoma caused by mutations in optineurin. Science 295:1077-9 (2002) PMID:11834836 [NTG]
Schlotzer-Schrehardt U and Zenkel M. The role of lysyl oxidase-like 1 (LOXL1) in exfoliation syndrome and glaucoma. Exp Eye Res 189:107818 (2019) PMID:31563608 [XFS]
